RIP2 enhancing stemness of glioma cells induces temozolomide resistance
Mechanism of RIP2 enhancing stemness of glioma cells induces temozolomide resistance. Xiao‐liang Wang, et al. CNS Neurosci Ther. 2022 Dec;28(12):2319-2330. PMC9627370, F7

Schematic model of the RIP2 mediates TMZ resistance by regulating the maintenance of stemness in glioma cells through NF‐κB signaling pathway.
